Relations of Homo sapiens HLA-B in PhosphoSitePlus, through Pathway Commons

HLA-B has its phosphorylation controlled by SRC [PMID 6304688, 23911959].